TNFAIP2: innate immunity interactions
Curated in InnateDB. Organism: Homo sapiens.

Complex of 3 interactors (physical association; TNFAIP2 dna). electrophoretic mobility shift assay, epithelial cell, cervical cancer cell line, PMID 15722553
Complex of 3 interactors (transcriptional regulation; TNFAIP2 dna). electrophoretic mobility shift assay, cervical cancer cell line, PMID 15722553
TNFAIP2 interacts with NFKB1 (transcriptional regulation; NFKB1 as stimulator; TNFAIP2 dna). electrophoretic mobility shift assay, PMID 15722553
TNFAIP2 interacts with RELA (transcriptional regulation; TNFAIP2 dna). antisense rna, cervical cancer cell line, PMID 12673210
TNFAIP2 physically interacts with RELA (physical interaction; TNFAIP2 dna). chromatin immunoprecipitation assays, epithelial cell, cervical cancer cell line, PMID 15722553; electrophoretic mobility supershift assay, PMID 15722553